Htt (MGI:MGI:96067)
GO-CAM causal activity model. Organism: Mus musculus.

Annotated activities:
- Htt has diazepam binding [mutant phenotype: PMID 10082833]
- Htt acts causally upstream of or within obsolete citrulline metabolic process [mutant phenotype: PMID 17213233]
- Htt acts causally upstream of or within anterior/posterior pattern specification (occurs in primitive streak) [mutant phenotype: PMID 16109169]
- Htt acts causally upstream of or within paraxial mesoderm formation (results in formation of anatomical entity head paraxial mesenchyme) [mutant phenotype: PMID 16109169]
- Htt acts causally upstream of or within brain development [mutant phenotype: PMID 16978870]
- Htt acts causally upstream of or within visual learning [mutant phenotype: PMID 7774020]
- Htt acts causally upstream of or within cellular senescence [mutant phenotype: PMID 16403806]
- Htt acts causally upstream of or within axo-dendritic transport [mutant phenotype: PMID 15340079]
- Htt acts causally upstream of or within negative regulation of apoptotic process [mutant phenotype: PMID 7550343]
- Htt acts causally upstream of or within G protein-coupled dopamine receptor signaling pathway [mutant phenotype: PMID 17715336]
- Htt acts causally upstream of or within anatomical structure morphogenesis [mutant phenotype: PMID 16109169]
- Htt acts causally upstream of or within endoplasmic reticulum organization [mutant phenotype: PMID 16256944]
- Htt acts causally upstream of or within vesicle transport along microtubule [direct assay: PMID 15242649]
- Htt acts causally upstream of or within neural plate formation [mutant phenotype: PMID 7774020]
- Htt acts causally upstream of or within endosomal transport [mutant phenotype: PMID 11092755]
- Htt acts causally upstream of or within regulation of synaptic plasticity [mutant phenotype: PMID 17442827]
- Htt acts causally upstream of or within neurogenesis [mutant phenotype: PMID 11062468]
- Htt acts causally upstream of or within not neuron development [mutant phenotype: PMID 10037472]
- Htt acts causally upstream of or within gastrulation [mutant phenotype: PMID 7774020]
- Htt acts causally upstream of or within insulin secretion [mutant phenotype: PMID 10078572]
- Htt acts causally upstream of or within protein localization to nucleus [mutant phenotype: PMID 11092755]
- Htt acts causally upstream of or within striatum development [mutant phenotype: PMID 17715336]
- Htt acts causally upstream of or within associative learning [mutant phenotype: PMID 17284197]
- Htt acts causally upstream of or within positive regulation of non-motile cilium assembly (occurs in neuron) [mutant phenotype: PMID 21985783]
- Htt acts causally upstream of or within social behavior [mutant phenotype: PMID 10196365]
- Htt acts causally upstream of or within spermatogenesis [mutant phenotype: PMID 11062468]
- Htt acts causally upstream of or within locomotory behavior [mutant phenotype: PMID 7774020]
- Htt acts causally upstream of or within multicellular organismal-level iron ion homeostasis [mutant phenotype: PMID 11092755]
- Htt acts causally upstream of or within urea cycle [mutant phenotype: PMID 17213233]
- Htt acts causally upstream of or within determination of adult lifespan [mutant phenotype: PMID 11152661]
- Htt acts causally upstream of or within quinolinate biosynthetic process [mutant phenotype: PMID 16697652]
- Htt acts causally upstream of or within learning or memory [mutant phenotype: PMID 16403806]
- Htt acts causally upstream of or within embryo development [mutant phenotype: PMID 9398841]
- Htt acts causally upstream of or within positive regulation of motile cilium assembly (occurs in ependymal cell) [mutant phenotype: PMID 21985783]
- Htt acts causally upstream of or within mitochondrion organization [mutant phenotype: PMID 11092755]
- Htt acts causally upstream of or within mitochondrial transport [mutant phenotype: PMID 15340079]
- Htt acts causally upstream of or within central nervous system development [mutant phenotype: PMID 9398841]
- Htt acts causally upstream of or within neuron development [mutant phenotype: PMID 7774020]
- Htt acts causally upstream of or within endoplasmic reticulum to Golgi vesicle-mediated transport [mutant phenotype: PMID 11092755]
- Htt acts causally upstream of or within pyruvate fermentation to lactate [mutant phenotype: PMID 17708681]
- Htt acts causally upstream of or within hormone metabolic process [mutant phenotype: PMID 10078572]
- Htt acts causally upstream of or within grooming behavior [mutant phenotype: PMID 10778856]
- Htt acts causally upstream of or within peptide hormone secretion [mutant phenotype: PMID 10078572]
- Htt acts causally upstream of or within protein localization to centrosome (occurs in ependymal cell; input Hap1) [mutant phenotype: PMID 21985783]
- Htt acts causally upstream of or within protein localization to centrosome (occurs in neuron; input Hap1) [mutant phenotype: PMID 21985783]
- Htt acts causally upstream of or within learning [mutant phenotype: PMID 16624677]
- Htt acts causally upstream of or within response to calcium ion [mutant phenotype: PMID 15935052]
- Htt acts causally upstream of or within olfactory lobe development [mutant phenotype: PMID 12926013]
- Htt has protein binding; input Hap1 [physical interaction: PMID 9599014]
- Htt has protein binding; input Hypk [physical interaction: PMID 25446099]
- Htt has protein binding; input Pkm [physical interaction: PMID 17500595]
- Htt has protein binding; input Sh3glb1 [physical interaction: PMID 12456676]
- Htt has protein binding; input Dctn1 [physical interaction: PMID 15242649]
- Htt has protein binding; input Gapdh [physical interaction: PMID 17500595]
- Htt has protein binding; input Snap25 [physical interaction: PMID 17500595]
- Htt has protein binding; input Cul2 [physical interaction: PMID 17500595]
- Htt has protein binding; input Psmc2 [physical interaction: PMID 17500595]
- Htt has protein binding; input Usp9x [physical interaction: PMID 17500595]
- Htt has protein binding; input Cacna2d1 [physical interaction: PMID 17500595]
- Htt has protein binding; input Stx1a [physical interaction: PMID 17500595]
- Htt has transcription factor binding; input Bcl11b [physical interaction: PMID 18595722]
Other statements:
- Htt (located in axon (part of neuron)) [direct assay: PMID 12115678]
- Htt (located in axon) [direct assay: PMID 8757264]
- Htt (located in centriole (part of neuron)) [direct assay: PMID 21985783]
- Htt (located in cytoplasm) [direct assay: PMID 8757264]
- Htt (located in cytoplasmic vesicle) [direct assay: PMID 15242649]
- Htt (located in inclusion body) [direct assay: PMID 15615787]